PMEPA1 (Homo sapiens): relations recorded in Comparative Toxicogenomics Database
Pathway Commons computed the links between genes from records about chemicals. Many just mean that two genes share a chemical or a treatment in the cited papers.

PMEPA1 has its expression controlled by EGF [PMID 24758408]; NOG [PMID 27188386]; PIK3CA [PMID 20453058]; TGFB1 [PMID 30165855]; TP53 [PMID 19946333].
PMEPA1 is affected by 17beta-estradiol [PMID 16474171, 20660070, 24758408, 30165855]; 17beta-hydroxy-17-methylestra-4,9,11-trien-3-one [PMID 12711008, 17010196, 17010675]; 17beta-hydroxy-5alpha-androstan-3-one [PMID 12711008, 29581250]; 2,3,7,8-tetrachlorodibenzodioxine [PMID 29704546]; 2-methylcholine [PMID 21179406]; 5-aza-2'-deoxycytidine [PMID 18174752]; 8-Br-cAMP [PMID 22079614]; Arsenic [PMID 21291286]; CH-223191 [PMID 29704546]; Delta(9)-tetrahydrocannabinol [PMID 16616335, 29691375]; Enterolactone [PMID 19167446]; N-Nitrosopyrrolidine [PMID 32234424]; Nor-9-carboxy-delta9-THC [PMID 30521419]; O-methyleugenol [PMID 32234424]; Resveratrol [PMID 18586690, 19167446]; S-(1,2-dichlorovinyl)-L-cysteine [PMID 35811015]; Silver [PMID 26014281]; Zinc deficiency [PMID 18593933]; aflatoxin B1 [PMID 27153756]; aldehyde [PMID 25014914]; atrazine [PMID 22378314, 36841081]; benzene [PMID 19162166]; benzo[a]pyrene [PMID 26001963, 27901495, 32234424]; benzo[a]pyrene diol epoxide I [PMID 19150397]; bis(2-ethylhexyl) phthalate [PMID 31163220].
PMEPA1 is affected by bisphenol A [PMID 16474171, 31601247]; butanal [PMID 26079696]; calcitriol [PMID 26485663]; chloroacetaldehyde [PMID 25596134]; chromium atom [PMID 21437242]; cidofovir anhydrous [PMID 25596134]; cisplatin [PMID 21151649, 25596134, 27392435]; clodronic acid [PMID 25596134]; cobalt dichloride [PMID 19320972]; cocaine [PMID 15009677, 16710320]; coumestrol [PMID 19167446]; curcumin [PMID 18719366]; cyclosporin A [PMID 20106945, 25596134, 27989131]; dexamethasone [PMID 22733784, 25047013]; difenoconazole [PMID 12711008]; dimethylarsinous acid [PMID 23487506]; dioxygen [PMID 25596134]; dorsomorphin [PMID 27188386]; doxorubicin [PMID 29803840]; entinostat [PMID 26272509, 27188386]; fentin acetate [PMID 12711008]; fulvestrant [PMID 31601247]; genistein [PMID 15378649, 16474171]; heroin [PMID 16710320]; ifosfamide [PMID 25596134].
PMEPA1 is affected by indometacin [PMID 16984733]; iron(2+) sulfate (anhydrous) [PMID 21540303]; lipopolysaccharide [PMID 35811015]; menadione [PMID 20044591]; methylarsonous acid [PMID 23487506]; panobinostat [PMID 26272509, 27188386]; paracetamol [PMID 29067470, 33387578]; pentanal [PMID 26079696]; phenylmercury acetate [PMID 26272509, 27188386]; polychlorobiphenyl [PMID 16474171]; potassium chromate [PMID 22714537]; progesterone [PMID 20660070]; propanal [PMID 26079696]; temozolomide [PMID 31758290]; valproic acid [PMID 19136453, 23179753, 29154799]; vorinostat [PMID 27188386].